# ITGAV-ITGB8-MMP14-TGFB1 complex

Organism: Homo sapiens

## Subunits
Integrin alpha-V (ITGAV, UniProt P06756). The alpha-V (ITGAV) integrins are receptors for vitronectin, cytotactin, fibronectin, fibrinogen, laminin, matrix metalloproteinase-2, osteopontin, osteomodulin, prothrombin, thrombospondin and vWF. They recognize the sequence R-G-D in a wide array of ligands. In case of HIV-1 infection, the interaction with extracellular viral Tat protein seems to enhance angiogenesis in Kaposi's sarcoma lesions.
Integrin beta-8 (ITGB8, UniProt P26012). Integrin alpha-V/beta-8 is a receptor for fibronectin.
Matrix metalloproteinase-14 (MMP14, UniProt P50281), EC 3.4.24.80. Seems to specifically activate progelatinase A. May thus trigger invasion by tumor cells by activating progelatinase A on the tumor cell surface
Transforming growth factor beta-1 (TGFB1, UniProt P01137). Multifunctional protein that controls proliferation, differentiation and other functions in many cell types. Many cells synthesize TGFB1 and have specific receptors for it. It positively and negatively regulates many other growth factors. It plays an important role in bone remodeling as it is a potent stimulator of osteoblastic bone formation, causing chemotaxis, proliferation and differentiation in committed osteoblasts. Can promote either T-helper 17 cells (Th17) or regulatory T-cells (Treg) lineage differentiation in a concentration-dependent manner. At high concentrations, leads to FOXP3-mediated suppression of RORC and down-regulation of IL-17 expression, favoring Treg cell development. At low concentrations in concert with IL-6 and IL-21, leads to expression of the IL-17 and IL-23 receptors, favoring differentiation to Th17 cells.